1-24:0-2-18:3-phosphatidylethanolamine (cpd25230) in ModelSEED biochemistry

formula C47H88NO8P, charge 0, mass 825.0; SMILES CC/C=C\C/C=C\C/C=C\CCCCCCCC(=O)O[C@H](COC(=O)CCCCCCCCCCCCCCCCCCCCCCC)COP(=O)([O-])OCC[NH3+]; InChIKey DRPHJUQOHGTYDX-STJFKRLNSA-N

Synonyms: 1-tetracosanoyl-2-(9Z,12Z,15Z-octadecatrienoyl)-sn-glycero-3-phosphoethanolamine; 24:0-18:3-PE; phosphatidylethanolamine (1-24:0-2-18:3)

MetaCyc CPD-8393

Formed in:
- H2O [inside] + ATP [inside] + 1-24:0-2-18:3-phosphatidylethanolamine [inside] => ADP [inside] + Phosphate [inside] + H+ [inside] + 1-24:0-2-18:3-phosphatidylethanolamine [outside] (rxn18321, EC 3.6.3.1)
- H+ + 1-24:0-2-18:3-phosphatidylserine => CO2 + 1-24:0-2-18:3-phosphatidylethanolamine (rxn36978, EC 4.1.1.65)
Consumed in:
- L-Serine + 1-24:0-2-18:3-phosphatidylethanolamine <=> Aminoethanol + 1-24:0-2-18:3-phosphatidylserine (rxn23696, EC 2.7.8.29)